# glutamate---[amino group carrier protein] ligase
EC 6.3.2.60
Class: Ligases > Forming carbon-nitrogen bonds > Acid-D-amino-acid ligases (peptide synthases)
Systematic name: L-glutamate:an [amino-group carrier protein]-C-terminal-L-glutamate ligase (ADP-forming)
Also called: argX (gene name)

Reaction:
  ATP + L-glutamate + an [amino-group carrier protein]-C-terminal-L-glutamate = ADP + phosphate + an [amino-group carrier protein]-C-terminal-gamma-(L-glutamyl)-L-glutamate

Reactions in KEGG:
  L-Glutamate + alpha-Aminoadipate carrier protein LysW + ATP <=> LysW-L-glutamate + ADP + Orthophosphate (R10929)

Substrates:
  ATP; L-glutamate; [amino-group carrier protein]-C-terminal-L-glutamate

Products:
  ADP; phosphate; [amino-group carrier protein]-C-terminal-gamma-(L-glutamyl)-L-glutamate

Pathways:
  Arginine biosynthesis (map00220)
  Metabolic pathways (map01100)

Comment:
  The enzyme, originally characterized from the archaeon Sulfolobus acidocaldarius, is involved in L-arginine biosynthesis. The enzyme from the archaeon Thermococcus kodakarensis is bifunctional and also catalyses the activity of EC 6.3.2.43, [amino-group carrier protein]---L-2-aminoadipate ligase.

Orthologs:
  alpha-aminoadipate-LysW ligase/glutamate-LysW ligase (K25032)
  glutamate---[amino group carrier protein] ligase (argX, K19412)

History:
  EC 6.3.2.60 created 2021

References:
  Ouchi T et al. Lysine and arginine biosyntheses mediated by a common carrier protein in Sulfolobus. Nat Chem Biol 9:277-83 (2013) PMID:23434852
  Yoshida A et al. Lysine Biosynthesis of Thermococcus kodakarensis with the Capacity to Function as an Ornithine Biosynthetic System. J Biol Chem 291:21630-21643 (2016) PMID:27566549
